Organism: Corynebacterium glutamicum ATCC 13032
Source: CoryneRegNet 7

Repressed targets (6):
Operon starting at cg2118
  - pfkB (cg2119): experimental, PMID 18988622
  - ptsF (cg2120): experimental, PMID 18988622
  - cg2118: experimental, PMID 18988622
Operon starting at cg3226
  - cg3226: experimental, PMID 18039772, 18988622
  - lldA (cg3227): experimental, PMID 18039772, 18988622
- ldh (cg3219): experimental, PMID 19429617

Regulon: cg3224 regulon
